D-xylose degradation in Aspergillus fumigatus (strain ATCC MYA-4609 / CBS 101355 / FGSC A1100 / Af293) (Neosartorya fumigata)

Class: Carbohydrate metabolism

Member: Probable NAD(P)H-dependent D-xylose reductase xyrA, gene xyrA, UniProt Q4WJT9, EC 1.1.1.430, 1.1.1.431
  D-xylose + NADH + H(+) => xylitol + NAD(+) [RHEA:27441]
  D-xylose + NADPH + H(+) => xylitol + NADP(+) [RHEA:27445]
  Evidence for the pathway: by similarity
